MNXR186163: gentamicin 3-N-acetyltransferase

Reaction: acetyl-CoA + Gentamicin C = CoA
Not balanced or not checked.
Compounds:
- acetyl-CoA (MNXM1104266; chebi:57288), C23H34N7O17P3S, charge -4, SMILES CC(=O)SCCNC(=O)CCNC(=O)[C@H](O)C(C)(C)COP(=O)([O-])OP(=O)([O-])OC[C@H]1O[C@@H](N2C=NC3=C2N=CN=C3N)[C@H](O)[C@@H]1OP(=O)([O-])[O-]
- Gentamicin C (MNXM739925; seedM:cpd11974), C19H42N5O7*2, charge 5, SMILES [*][NH2+]C([*])[C@@H]1CC[C@@H]([NH3+])[C@H](O[C@H]2[C@H](O)[C@@H](O[C@@H]3OC[C@](C)(O)[C@H]([NH2+]C)[C@H]3O)[C@H]([NH3+])C[C@@H]2[NH3+])O1
- CoA (MNXM727276; chebi:57287), C21H32N7O16P3S, charge -4, SMILES CC(C)(COP(=O)([O-])OP(=O)([O-])OC[C@H]1O[C@@H](N2C=NC3=C2N=CN=C3N)[C@H](O)[C@@H]1OP(=O)([O-])[O-])[C@@H](O)C(=O)NCCC(=O)NCCS
EC numbers: 2.3.1.60 (gentamicin 3-N-acetyltransferase)

The same reaction in each source database:
- ModelSEED rxn45201: Acetyl-CoA + Gentamicin C = CoA + H+
